EC 2.1.1.5: betaine-homocysteine S-methyltransferase (BRENDA) (part 4 of 4)
Reaction: betaine + L-homocysteine = dimethylglycine + L-methionine

Names used:
- betaine homocysteine methyltransferase; Homo sapiens, Mus musculus [Mercer 2008, Lee 2012]
- betaine homocysteine methyltransferase-1; Rattus norvegicus [Kharbanda 2009]
- betaine homocysteine S-methyltransferase; Rattus norvegicus [Gonzalez 2004]
- betaine-homocysteine methyltransferase; Rattus norvegicus, Homo sapiens, Gallus gallus, Mus musculus [Ratnam 2006, Ou 2007, Slow 2006, Pillai 2006, Liu 2010, Xu 2010]
- betaine-homocysteine S-methyltransferase; Rattus norvegicus, Homo sapiens, Mus musculus [Schaefer 2007, Ou 2007, Ji 2008, Castro 2008, Ji 2007, Szegedi 2008, Ananth 2007, Li 2008, Korinek 2013]
- betaine-homocysteine S-methyltransferase 2; Homo sapiens [Mladkova 2012]
- betaine-homocysteine S-methyltransferase-2; Mus musculus, Homo sapiens [Szegedi 2008]
- betaine:homocysteine methyltransferase; Sus scrofa [Brosnan 2009]
- betaine:homocysteine S-methyltransferase; Homo sapiens [Collinsova 2003]
- BHMT; Rattus norvegicus, Homo sapiens, Sus scrofa, Mus musculus, Cavia porcellus, Ovis aries, Mesocricetus auratus, Macaca mulatta, Gallus gallus [Garrido 2005, Miller 2005, Forestier 2003, Ichikawa 2004, Gonzalez 2004, Ratnam 2006, Nieman 2006, Schaefer 2007, Sparks 2006, Ou 2007, Pajares 2006, Jiracek 2006, Collinsova 2006, Slow 2006, Pillai 2006, Ji 2008, Castro 2008, Ji 2007, Szegedi 2008, Ananth 2007, Li 2008, Mercer 2008, Liu 2010, Xu 2010, Vanek 2009]
- BHMT; further papers [Ohuchi 2009, Brosnan 2009, Selicharova 2013]
- BHMT-1; Rattus norvegicus [Kharbanda 2009]
- BHMT-2; Homo sapiens [Szegedi 2008]
- BHMT1; Homo sapiens [Picha 2013]
- BHMT2; Mus musculus, Homo sapiens [Pajares 2006, Szegedi 2008, Li 2008]

References:
[Garrido 2005] Garrido, F.; Gasset, M.; Sanz-Aparicio, J.; Alfonso, C.; Pajares, M.A. Rat liver betaine homocysteine S-methyltransferase equilibrium unfolding: insights into intermediate structure through tryptophan substitutions (2005), Biochem. J., 391, 589-599.
[Miller 2005] Miller, C.M.; Szegedi, S.S.; Garrow, T.A. Conformation-dependent inactivation of human betaine-homocysteine S-methyltransferase by hydrogen peroxide in vitro (2005), Biochem. J., 392, 443-448.
[Forestier 2003] Forestier, M.; Banninger, R.; Reichen, J.; Solioz, M. Betaine homocysteine methyltransferase: gene cloning and expression analysis in rat liver cirrhosis (2003), Biochim. Biophys. Acta, 1638, 29-34.
[Collinsova 2003] Collinsova, M.; Castro, C.; Garrow, T.A.; Yiotakis, A.; Dive, V.; Jiracek, J. Combining combinatorial chemistry and affinity chromatography: highly selective inhibitors of human betaine: homocysteine S-methyltransferase (2003), Chem. Biol., 10, 113-122.
[Ichikawa 2004] Ichikawa, A.; Ohashi, Y.; Terada, S.; Natsuka, S.; Ikura, K. In vitro modification of betaine-homocysteine S-methyltransferase by tissue-type transglutaminase (2004), Int. J. Biochem. Cell Biol., 36, 1981-1992.
[Gonzalez 2004] Gonzalez, B.; Pajares, M.A.; Martinez-Ripoll, M.; Blundell, T.L.; Sanz-Aparicio, J. Crystal structure of rat liver betaine homocysteine S-methyltransferase reveals new oligomerization features and conformational changes upon substrate binding (2004), J. Mol. Biol., 338, 771-782.
[Ratnam 2006] Ratnam, S.; Wijekoon, E.P.; Hall, B.; Garrow, T.A.; Brosnan, M.E.; Brosnan, J.T. Effects of diabetes and insulin on betaine-homocysteine S-methyltransferase expression in rat liver (2006), Am. J. Physiol. Endocrinol. Metab., 290, E933-E939.
[Nieman 2006] Nieman, K.M.; Hartz, C.S.; Szegedi, S.S.; Garrow, T.A.; Sparks, J.D.; Schalinske, K.L. Folate status modulates the induction of hepatic glycine N-methyltransferase and homocysteine metabolism in diabetic rats (2006), Am. J. Physiol. Endocrinol. Metab., 291, E1235-E1242.
[Schaefer 2007] Schaefer, C.; Hoffmann, L.; Heldt, K.; Lornejad-Schaefer, M.R.; Brauers, G.; Gehrmann, T.; Garrow, T.A.; Haeussinger, D.; Mayatepek, E.; Schwahn, B.C.; Schliess, F. Osmotic regulation of betaine homocysteine-S-methyltransferase expression in H4IIE rat hepatoma cells (2007), Am. J. Physiol. Gastrointest. Liver Physiol., 292, G1089-G1098.
[Sparks 2006] Sparks, J.D.; Collins, H.L.; Chirieac, D.V.; Cianci, J.; Jokinen, J.; Sowden, M.P.; Galloway, C.A.; Sparks, C.E. Hepatic very-low-density lipoprotein and apolipoprotein B production are increased following in vivo induction of betaine-homocysteine S-methyltransferase (2006), Biochem. J., 395, 363-371.
[Ou 2007] Ou, X.; Yang, H.; Ramani, K.; Ara, A.I.; Chen, H.; Mato, J.M.; Lu, S.C. Inhibition of human betaine-homocysteine methyltransferase expression by S-adenosylmethionine and methylthioadenosine (2007), Biochem. J., 401, 87-96.
[Pajares 2006] Pajares, M.A.; Perez-Sala, D. Betaine homocysteine S-methyltransferase: just a regulator of homocysteine metabolism? (2006), Cell. Mol. Life Sci., 63, 2792-2803.
[Jiracek 2006] Jiracek, J.; Collinsova, M.; Rosenberg, I.; Budesinsky, M.; Protivinska, E.; Netusilova, H.; Garrow, T.A. S-alkylated homocysteine derivatives: new inhibitors of human betaine-homocysteine S-methyltransferase (2006), J. Med. Chem., 49, 3982-3989.
[Collinsova 2006] Collinsova, M.; Strakova, J.; Jiracek, J.; Garrow, T.A. Inhibition of betaine-homocysteine S-methyltransferase causes hyperhomocysteinemia in mice (2006), J. Nutr., 136, 1493-1497.
[Slow 2006] Slow, S.; Garrow, T.A. Liver choline dehydrogenase and kidney betaine-homocysteine methyltransferase expression are not affected by methionine or choline intake in growing rats (2006), J. Nutr., 136, 2279-2283.
[Pillai 2006] Pillai, P.B.; Fanatico, A.C.; Beers, K.W.; Blair, M.E.; Emmert, J.L. Homocysteine remethylation in young broilers fed varying levels of methionine, choline, and betaine (2006), Poult. Sci., 85, 90-95.
[Ji 2008] Ji, C.; Shinohara, M.; Vance, D.; Than, T.A.; Ookhtens, M.; Chan, C.; Kaplowitz, N. Effect of transgenic extrahepatic expression of betaine-homocysteine methyltransferase on alcohol or homocysteine-induced fatty liver (2008), Alcohol. Clin. Exp. Res., 32, 1049-1058.
[Castro 2008] Castro, C.; Millian, N.S.; Garrow, T.A. Liver betaine-homocysteine S-methyltransferase activity undergoes a redox switch at the active site zinc (2008), Arch. Biochem. Biophys., 472, 26-33.
[Ji 2007] Ji, C.; Shinohara, M.; Kuhlenkamp, J.; Chan, C.; Kaplowitz, N. Mechanisms of protection by the betaine-homocysteine methyltransferase/betaine system in HepG2 cells and primary mouse hepatocytes (2007), Hepatology, 46, 1586-1596.
[Szegedi 2008] Szegedi, S.S.; Castro, C.C.; Koutmos, M.; Garrow, T.A. Betaine-homocysteine S-methyltransferase-2 is an S-methylmethionine-homocysteine methyltransferase (2008), J. Biol. Chem., 283, 8939-8945.
[Ananth 2007] Ananth, C.V.; Elsasser, D.A.; Kinzler, W.L.; Peltier, M.R.; Getahun, D.; Leclerc, D.; Rozen, R.R.; Rozen, R.R. Polymorphisms in methionine synthase reductase and betaine-homocysteine S-methyltransferase genes: risk of placental abruption (2007), Mol. Genet. Metab., 91, 104-110.
[Li 2008] Li, F.; Feng, Q.; Lee, C.; Wang, S.; Pelleymounter, L.L.; Moon, I.; Eckloff, B.W.; Wieben, E.D.; Schaid, D.J.; Yee, V.; Weinshilboum, R.M. Human betaine-homocysteine methyltransferase (BHMT) and BHMT2: common gene sequence variation and functional characterization (2008), Mol. Genet. Metab., 94, 326-335.
[Mercer 2008] Mercer, C.; Kaliappan, A.; Dennis, P. Macroautophagy-dependent, intralysosomal cleavage of a betaine homocysteine methyltransferase fusion protein requires stable multimerization (2008), Autophagy, 4, 185-194.
[Kharbanda 2009] Kharbanda, K.K.; Vigneswara, V.; McVicker, B.L.; Newlaczyl, A.U.; Bailey, K.; Tuma, D.; Ray, D.E.; Carter, W.G. Proteomics reveal a concerted upregulation of methionine metabolic pathway enzymes, and downregulation of carbonic anhydrase-III, in betaine supplemented ethanol-fed rats (2009), Biochem. Biophys. Res. Commun., 381, 523-527.
[Liu 2010] Liu, H.H.; Lu, P.; Guo, Y.; Farrell, E.; Zhang, X.; Zheng, M.; Bosano, B.; Zhang, Z.; Allard, J.; Liao, G.; Fu, S.; Chen, J.; Dolim, K.; Kuroda, A.; Usuka, J.; Cheng, J.; Tao, W.; Welch, K.; Liu, Y.; Pease, J.; de Keczer, S.A.; Masjedizadeh, M.; Hu, J.S.; Weller, P.; Garrow, T.; Peltz, G. An integrative genomic analysis identifies Bhmt2 as a diet-dependent genetic factor protecting against acetaminophen-induced liver toxicity (2010), Genome Res., 20, 28-35.
[Xu 2010] Xu, Y.Y.; Guan, D.Y.; Yang, M.; Wang, H.; Shen, Z.H. All-trans-retinoic acid intensifies endoplasmic reticulum stress in N-acetylglucosaminyltransferase V repressed human hepatocarcinoma cells by perturbing homocysteine metabolism (2010), J. Cell. Biochem., 109, 468-477.
[Vanek 2009] Vanek, V.; Budesinsky, M.; Kabeleova, P.; Sanda, M.; Kozisek, M.; Hanclova, I.; Mladkova, J.; Brynda, J.; Rosenberg, I.; Koutmos, M.; Garrow, T.A.; Jiracek, J. Structure-activity study of new inhibitors of human betaine-homocysteine S-methyltransferase (2009), J. Med. Chem., 52, 3652-3665.
[Ohuchi 2009] Ohuchi, S.; Morita, T.; Mori, M.; Sugiyama, K. Hepatic cystathionine beta-synthase activity does not increase in response to methionine supplementation in rats fed a low casein diet: association with plasma homocysteine concentrations (2009), J. Nutr. Sci. Vitaminol., 55, 178-185.
[Brosnan 2009] Brosnan, J.T.; Wijekoon, E.P.; Warford-Woolgar, L.; Trottier, N.L.; Brosnan, M.E.; Brunton, J.A.; Bertolo, R.F. Creatine synthesis is a major metabolic process in neonatal piglets and has important implications for amino acid metabolism and methyl balance (2009), J. Nutr., 139, 1292-1297.
[Korinek 2013] Korinek, M.; Sistek, V.; Mladkova, J.; Mikes, P.; Jiracek, J.; Selicharova, I. Quantification of homocysteine-related metabolites and the role of betaine-homocysteine S-methyltransferase in HepG2 cells (2013), Biomed. Chromatogr., 27, 111-121.
[Lee 2012] Lee, M.B.; Kooistra, M.; Zhang, B.; Slow, S.; Fortier, A.L.; Garrow, T.A.; Lever, M.; Trasler, J.M.; Baltz, J.M. Betaine homocysteine methyltransferase is active in the mouse blastocyst and promotes inner cell mass development (2012), J. Biol. Chem., 287, 33094-33103.
[Mladkova 2012] Mladkova, J.; Vanek, V.; Budesinsky, M.; Elbert, T.; Demianova, Z.; Garrow, T.A.; Jiracek, J. Double-headed sulfur-linked amino acids as first inhibitors for betaine-homocysteine S-methyltransferase 2 (2012), J. Med. Chem., 55, 6822-6831.
[Selicharova 2013] Selicharova, I.; Korinek, M.; Demianova, Z.; Chrudinova, M.; Mladkova, J.; Jiracek, J. Effects of hyperhomocysteinemia and betaine-homocysteine S-methyltransferase inhibition on hepatocyte metabolites and the proteome (2013), Biochim. Biophys. Acta, 1834, 1596-1606.
[Picha 2013] Picha, J.; Vanek, V.; Budesinsky, M.; Mladkova, J.; Garrow, T.A.; Jiracek, J. The development of a new class of inhibitors for betaine-homocysteine S-methyltransferase (2013), Eur. J. Med. Chem., 65, 256-275.